Transport systems of one family in the Transporter Classification Database (β-Barrel Porins).

The Outer Membrane Porin/Phospholipase A1 (OMPLA1) of 355 aas with 1 N-terminal TMS and 12 - 14 transmembrane β-strands in a β-barrel having porin properties. Transports urea, ammonium ions and small molecules with diameters of less than 4 Å. Besides its role as a phospholipase, it lets urea enter and ammonium exit the periplasm, thereby contributing to acid tolerance (Vollan et al. 2017).
Example: OMPLA1 of Helicobacter pylori
Substrates: ammonium, urea
Protein: E1S7Z6 - Phospholipase A1/Outer membrane phospholipase A - Helicobacter pylori (strain 908)

Outer membrane phospholipase A-like protein, PldA, of 273 aas and 13 predicted transmembrane β-strands in a β-barrel with putative porin activity.
Example: PldA of Flavobacterium johnsoniae Å (Cytophaga johnsonae)
Protein: FJOH_RS23790 (A5FB13) - Outer membrane phospholipase A-like protein - Flavobacterium johnsoniae (strain ATCC 17061 / DSM 2064 / UW101)

Putative porin/phospholipase A1 of 252 aas and 10 - 11 β-strands in a β-barrel.
Example: PLase A1 of Vibrio parahaemolyticus
Substrates: molecule
Protein: S5ITU6 - Phospholipase A - Vibrio parahaemolyticus O1:Kuk str. FDA_R31

Uncharacterized protein of 406 aas with an-N-terminal TMS followed by a 190 aa long N-terminal hydrophilic domain and a C-terminal putative 11 strainded β-barrel domain. Putative phospholipase A1.
Example: UP of Sphingobium baderi
Substrates: molecule
Protein: T0HBK1 - Uncharacterized protein - Sphingobium baderi LL03 - 1 TMS

Phospholipase A1 of 417 aas and 14 predicted β-strands.
Example: Phospholipase A1 of Acidovorax avenae
Substrates: molecule
Protein: F0Q7S3 - Phospholipase A(1) - Acidovorax avenae (strain ATCC 19860 / DSM 7227 / JCM 20985 / NCPPB 1011) - 1 TMS

Phospholipase A1 of 407 aas and 10 predicted β-strands.
Example: PLA1 of Opitutus terrae
Substrates: molecule
Protein: B1ZWT9 - Phospholipase A1 - Opitutus terrae (strain DSM 11246 / JCM 15787 / PB90-1) - 1 TMS

Uncharacterized protein of 316 aas
Example: UP of Elusimicrobia bacterium GWD2_63_28 (subsurface metagenome)
Protein: OGR70538.1 - hypothetical protein A2089_05105 - Elusimicrobia bacterium GWD2_63_28

Uncharacterized protein of
Example: UP of Fibrobacter sp. (anaerobic digester metagenome)
Protein: NLW31479.1 - hypothetical protein GXY77_08500 - Fibrobacter sp.

The entry described above is The Outer Membrane Porin/Phospholipase A (OMPLA) Family (TC 1.B.84).